Organism: Homo sapiens

Receptors in cell-cell communication lists:
BTLA (B- and T-lymphocyte attenuator): listed by Baccin 2019 (via LIANA), ConnectomeDB2025, NicheNet v2, OmniPath ligrecextra, connectomeDB2020, iTALK; most lists have ligand and receptor the other way round; plasma membrane ligand; checkpoint; PMID 29061848, 15568026, 15647361, 34709351, 21982860, 16169851
CD160 (CD160 antigen): listed by ConnectomeDB2025, NicheNet v2, connectomeDB2020; most lists have ligand and receptor the other way round; plasma membrane ligand; PMID 31332204, 18193050, 34709351
LRFN5 (Leucine-rich repeat and fibronectin type-III domain-containing protein 5): listed by Cellinker (via LIANA), NicheNet v2
FCAR (Immunoglobulin alpha Fc receptor): listed by NicheNet v2
TRAF2 (TNF receptor-associated factor 2): listed by NicheNet v2

Ligand: TNFRSF14
Protein name: Tumor necrosis factor receptor superfamily member 14